Agonist-induced smooth muscle cell contraction
The vasodilatory action of testosterone: a potassium-channel opening or a calcium antagonistic action?. Richard D Jones, et al. Br J Pharmacol. 2003 Mar;138(5):733-744. PMC1573742, F1

Mechanisms of agonist-induced smooth muscle cell contraction. Smooth muscle contraction is triggered by an elevation in intracellular calcium (↑[Ca2+]i) which catalyses the interaction between the cellular actin and myosin filaments. Under resting conditions an intracellular environment with a high potassium concentration and a low calcium concentration exists with potassium ions moving along their concentration gradient to the extracellular media via calcium, voltage and ATP-sensitive potassium channels (KCa, KV and KATP) in the membrane, generating a resting membrane potential of −60 mV. (A) Addition of mM concentrations of extracellular KCl disrupts the potassium concentration gradient, preventing the intracellular to extracellular movement of potassium ions, which are instead retained intracellularly. Depolarization of the membrane potential ensues, activating voltage-operated calcium channels (VOCCs) and triggering extracellular calcium influx (). BAY K8644 acts as a direct activator of VOCCs (). (B) Noradrenaline (NA) elicits smooth muscle contraction via alpha-1 adrenoceptor stimulation, which results in a G-protein coupled activation of phospholipase C (PLC) with subsequent generation of inositol triphosphate (IP3) and diacyl glycerol (DAG) from the membrane phospholipid phosphatidyl inositol biphosphate (PIP2). IP3 acts at its receptor (IP3R) located on the intracellular membrane of the sarcoplasmic and endoplasmic reticulum, triggering calcium release from these stores whereas DAG activates VOCCs through modulation of chloride channels (). In contrast, prostaglandin F2α (PGF2α) acts at prostanoid receptors gated directly to receptor-operated calcium channels (ROOCs) (). NA is also reported to activate ROCCs in smooth muscle (), the proportion of the response attributed to this additional pathway varying between vascular beds. (C) Caffeine and carbachol trigger smooth muscle contraction through stimulation of calcium release from discrete intracellular stores. Carbachol activates the intracellular IP3 receptors whilst caffeine activates intracellular ryanadine receptors (RyrR) (). (D) Thapsigargin (Thap) triggers contraction via its inhibitory action on the calcium pumps of the sarcoplasmic and endoplasmic reticulum (SERCA). Under normal conditions a cycling of calcium occurs between these intracellular stores and the cytoplasm, calcium being released from the endoplasmic reticulum and then actively pumped back into these stores via the SERCA. In the presence of thapsigargin the SERCA are irreversibly inhibited but the passive calcium release from intracellular stores is unaffected. Consequently an emptying of the intracellular calcium stores ensues, resulting in the activation of store operated calcium channels (SOCCs) and extracellular calcium entry ().
